Text mining of the figure suggests these Homo sapiens genes: LRP5, LRP6, CKAP4, DKK3, APC, ROR2

Caption: Pathways regulated by DKK-3: insights into DKK-3 functions. (A). In addition to signaling by extracellular DKK-3 (see also Figure 2), the DKK-3b variant serves as an intracellular regulator of β-catenin signaling and cell proliferation. DKK-3b, in complex with β-TrCP, impedes the nuclear translocation of β-catenin, leading to the cytoplasmic sequestration, unphosphorylated β-catenin and subsequent inhibition of Wnt/β-catenin signaling. (B). Left pathway: Secreted DKK-3 activates NF-κB signaling via a CKAP4-Akt-NF-κB axis. Right pathway: extracellular DKK-3 promotes the differentiation of stem cells into vascular smooth muscle cells through the activation of the MEK/ERK/ATF6 axis. (C). Intracellular DKK-3 prevents cardiac hypertrophy through ASK1/JNK/p38 signaling pathway activation. (D). Extracellular DKK-3 stimulates the migration of HUVEC endothelial cells through the Wnt/planar cell polarity (ROR2-Dvl1-Rac1-JNK) signaling pathway. Created with BioRender.com (accessed on 18 December 2023)
Paper: The Multifaceted Role of Human Dickkopf-3 (DKK-3) in Development, Immune Modulation and Cancer. Jana Mourtada, et al. Cells. 2024 Jan;13(1). PMC10778571, F3
Pathway figure: Pathways regulated by DKK-3: insights into DKK-3 functions
